Reactions with no subsystem in Escherichia coli O127:H6 str. E2348/69
Subsystem of iE2348C_1286, a genome-scale metabolic model of Escherichia coli O127:H6 str. E2348/69. It holds 17 reactions and 26 genes.

1. Arabino-3-hexulose-6-P Isomerase (AH6PI)
   Arabino-3-hexulose-6-P => D-Fructose 6-phosphate  (cytosol)
   Genes: E2348C_RS22165

2. URFGTT, EC 2.1.1.163, 2.1.1.201
   2-Octaprenyl-6-methoxy-1,4-benzoquinone + S-Adenosyl-L-methionine => 2-Octaprenyl-3-methyl-6-methoxy-1,4-benzoquinone + S-Adenosyl-L-homocysteine + H+  (cytosol)
   Genes: E2348C_RS22255

3. S-adenosylmethione:2-demethylmenaquinone methyltransferase (AMMQT8_2)
   2-Demethylmenaquinone 8 + S-Adenosyl-L-methionine => S-Adenosyl-L-homocysteine + H+ + Menaquinone 8  (cytosol)
   Genes: E2348C_RS22255

4. (S)-Malate:(acceptor) oxidoreductase (DMALRED), EC 1.1.5.4
   FAD + L-Malate => FADH2 + Oxaloacetate  (cytosol)
   Genes: E2348C_RS12625

5. Aldose reductase (acetol) (ALR3)
   Acetol cytosol + H+ + NADPH => (S)-Propane-1,2-diol + NADP+  (cytosol)
   Genes: E2348C_RS11505

6. Nicotinamide ribonucleotide phosphohydrolase (NMNHYD), EC 3.1.3.5, 3.1.3.-
   H2O + NMN => Phosphate + N Ribosylnicotinamide  (cytosol)
   Genes: E2348C_RS22805 or E2348C_RS22810 or E2348C_RS22820

7. Beta-fructofuranosidase (FFSD), EC 3.2.1.26
   H2O + Sucrose 6-phosphate => D-Fructose + D-Glucose 6-phosphate  (cytosol)
   Genes: E2348C_RS16315 or E2348C_RS13695

8. Raffinose hydrolyzing enzyme (RAFH), EC 3.2.1.26
   H2O + Raffinose C18H32O16 => D-Fructose + Melibiose  (cytosol)
   Genes: E2348C_RS16315 or E2348C_RS13695

9. 3-hydroxyisobutyryl-CoA hydrolase (3HBCOAHL), EC 3.1.2.4
   (S)-3-Hydroxyisobutyryl-CoA + H2O => 3-Hydroxy-2-methylpropanoate + CoA + H+  (cytosol)
   Genes: E2348C_RS24395

10. Diguanylate cyclase (DGUNC)
   2 GTP => Cyclic diguanosine monophosphate + 2 Diphosphate  (cytosol)
   Genes: dgc6 or dgc1 or dgc2 or dgc7 or yedQ or dgc3 or dgc4 or dgc5

11. UDP-N-acetylglucosamine 4-epimerase (UAG4Ei_copy2), EC 5.1.3.7, 5.1.3.2
   UDP-N-acetyl-D-glucosamine => UDP-N-acetyl-D-galactosamine  (cytosol)
   Genes: E2348C_RS11695 or E2348C_RS11685

12. UDP-N-acetylglucosamine 4-epimerase (UAG4Ei_copy1), EC 5.1.3.7, 5.1.3.2
   UDP-N-acetyl-D-glucosamine => UDP-N-acetyl-D-galactosamine  (cytosol)
   Genes: gne

13. 2,3-dehydroadipyl-CoA hydratase (DHACOAH), EC 4.2.1.17
   2,3-dehydroadipyl-CoA + H2O => (3S)-3-Hydroxyadipyl-CoA  (cytosol)
   Genes: fadB or fadJ

14. Pyruvate dehydrogenase (dihydrolipoamide dehydrogenase) reversible (PDHcr), EC 1.8.1.4
   Dihydrolipoamide C8H17NOS2 + NAD+ => H+ + Lipoamide C8H15NOS2 + NADH  (cytosol)
   Genes: E2348C_RS23540

15. Phenylpyruvate:oxygen oxidoreductase (hydroxylating,decarboxylating) (PPOR), EC 1.13.11.27
   O2 + Phenylpyruvate => 2-Hydroxyphenylacetate + CO2  (cytosol)
   Genes: E2348C_RS24400

16. L-sorbosone dehydrogenase (SBDH)
   NADP+ + D-Sorbitol 6-phosphate => H+ + NADPH + Sorbose 1-phosphate  (cytosol)
   Genes: E2348C_RS23320

17. Nicotinate D-ribonucleotide synthase (ATP) (NICRNS), EC 2.7.1.173
   ATP + Nicotinate D-ribonucleoside => ADP + H+ + Nicotinate D-ribonucleotide  (cytosol)
   Genes: E2348C_RS22805 or E2348C_RS22810 or E2348C_RS22820

Genes: E2348C_RS22165, E2348C_RS22255, E2348C_RS12625, E2348C_RS11505, E2348C_RS22805, E2348C_RS22810, E2348C_RS22820, E2348C_RS16315, E2348C_RS13695, E2348C_RS24395, dgc6, dgc1, dgc2, dgc7, yedQ, dgc3, dgc4, dgc5, E2348C_RS11695, E2348C_RS11685, gne, fadB, fadJ, E2348C_RS23540, E2348C_RS24400, E2348C_RS23320